IL10: innate immunity interactions
Curated in InnateDB. Organism: Homo sapiens.

- NFATC1 physically associates with IL10 enhancer (physical association; IL10 DNA). chromatin immunoprecipitation assay, B cell, peripheral blood, PMID 21398617
- NFATC2 physically associates with IL10 promoter (physical association; IL10 DNA). chromatin immunoprecipitation assay, B cell, peripheral blood, PMID 21398617
- STAT1 physically associates with IL10 enhancer (physical association; IL10 DNA). chromatin immunoprecipitation assay, B cell, peripheral blood, PMID 21398617
- STAT3 physically associates with IL10 promoter (physical association; IL10 DNA). chromatin immunoprecipitation assay, B cell, peripheral blood, PMID 21398617